Automatic matches of the figure's words to Homo sapiens gene names (unchecked): ATR, TNF, INHBA, PITX3, ARTN, ARC, WNT6, FGF19, GRID2, EGR2, GRHL2, PITX2, TBX3, TBX20, TBX1, ISL2

Caption: Interaction network of DEG NPC, associated with significantly enriched GO BP terms from groups I and II and diseases and metabolic processes, identified using key words “Parkinson”, “neurodegeneration”, “transport”, “vesicular”, “mitochondria”, “lysosome”, “oxidative stress”, “apoptosis” and “autophagy” based on Pathway Studio data. Genes, overexpressed in NPC derived from twins with PD, as compared to NPC derived from healthy twins are highlighted red. Genes, underexpressed in NPC derived from twins with PD, as compared to NPC derived from healthy twins are highlighted green.
Paper: Transcriptome Analysis of Induced Pluripotent Stem Cells and Neuronal Progenitor Cells, Derived from Discordant Monozygotic Twins with Parkinson’s Disease. Ivan N. Vlasov, et al. Cells. 2021 Dec;10(12):3478. PMC8700621, F4
Pathway figure: Transcriptome Analysis of Induced Pluripotent Stem Cells and Neuronal Progenitor Cells, Derived from Discordant Monozygotic Twins with Parkinson’s Disease
